Organism: Homo sapiens
Source: OmniPath curated lncRNA targets

Targets, direction not stated (1):
- DNMT3A (DNA methyltransferase 3 alpha): lncrnadb; PMID 23435381

lncRNA: PTENP1 asRNAs
